Reaction: octanoyl-[acp]:CoA S-octanoyltransferase
KEGG reaction R12430

Equation
Octanoyl-[acp] + CoA <=> Octanoyl-CoA + Acyl-carrier protein

Compounds
* CoA (C00010, C21H36N7O16P3S)
* Acyl-carrier protein (C00229, HSR)
* Octanoyl-CoA (C01944, C29H50N7O17P3S)
* Octanoyl-[acp] (C05752, C8H15OSR)

Substrate-product pairs
* CoA / Octanoyl-CoA (RC00004)
* Acyl-carrier protein / Octanoyl-[acp] (RC00039)

Pathways
* Lipoic acid metabolism (map00785)
* Metabolic pathways (map01100)
* Biosynthesis of cofactors (map01240)

Enzymes
* (EC 2.3.1.-)
